(3R)-((2,3-dihydro-5-methyl-3-((4-morpholinyl)methyl)pyrrolo-(1,2,3-de)-1,4-benzoxazin-6-yl)(1-naphthalenyl))methanone (part 2 of 2)
Rattus norvegicus, Comparative Toxicogenomics Database, MeSH C070417

- (3R)-((2,3-dihydro-5-methyl-3-((4-morpholinyl)methyl)pyrrolo-(1,2,3-de)-1,4-benzoxazin-6-yl)(1-naphthalenyl))methanone inhibits the reaction [Theophylline promotes the reaction [Magnesium affects cellular calcium ion homeostasis]], in Hippocampus, Neurons, Cells, Cultured (PMID 27262380)
- (3R)-((2,3-dihydro-5-methyl-3-((4-morpholinyl)methyl)pyrrolo-(1,2,3-de)-1,4-benzoxazin-6-yl)(1-naphthalenyl))methanone results in decreased cellular metabolic process, in Kidney, Cell Line, Tumor (PMID 29792186)
- iodopravadoline inhibits the reaction [(3R)-((2,3-dihydro-5-methyl-3-((4-morpholinyl)methyl)pyrrolo-(1,2,3-de)-1,4-benzoxazin-6-yl)(1-naphthalenyl))methanone results in decreased cellular metabolic process], in Kidney, Cell Line, Tumor (PMID 29792186)
- (3R)-((2,3-dihydro-5-methyl-3-((4-morpholinyl)methyl)pyrrolo-(1,2,3-de)-1,4-benzoxazin-6-yl)(1-naphthalenyl))methanone affects cellular response to cocaine, in Prefrontal Cortex (PMID 32312805)
- [Dronabinol results in decreased susceptibility to (3R)-((2,3-dihydro-5-methyl-3-((4-morpholinyl)methyl)pyrrolo-(1,2,3-de)-1,4-benzoxazin-6-yl)(1-naphthalenyl))methanone] promotes the reaction [(3R)-((2,3-dihydro-5-methyl-3-((4-morpholinyl)methyl)pyrrolo-(1,2,3-de)-1,4-benzoxazin-6-yl)(1-naphthalenyl))methanone results in increased chemosensory behavior] (PMID 26388146)
- (3R)-((2,3-dihydro-5-methyl-3-((4-morpholinyl)methyl)pyrrolo-(1,2,3-de)-1,4-benzoxazin-6-yl)(1-naphthalenyl))methanone analog inhibits the reaction [Iodoacetic Acid results in decreased exploration behavior] (PMID 30945071)
- (3R)-((2,3-dihydro-5-methyl-3-((4-morpholinyl)methyl)pyrrolo-(1,2,3-de)-1,4-benzoxazin-6-yl)(1-naphthalenyl))methanone analog results in decreased exploration behavior (PMID 31311288)
- (3R)-((2,3-dihydro-5-methyl-3-((4-morpholinyl)methyl)pyrrolo-(1,2,3-de)-1,4-benzoxazin-6-yl)(1-naphthalenyl))methanone results in decreased exploration behavior (PMID 20522703)
- [(3R)-((2,3-dihydro-5-methyl-3-((4-morpholinyl)methyl)pyrrolo-(1,2,3-de)-1,4-benzoxazin-6-yl)(1-naphthalenyl))methanone results in increased negative regulation of mitotic cell cycle] which results in increased G0 to G1 transition, in Kidney, Cell Line, Tumor, Spheroids, Cellular (PMID 29792186)
- (3R)-((2,3-dihydro-5-methyl-3-((4-morpholinyl)methyl)pyrrolo-(1,2,3-de)-1,4-benzoxazin-6-yl)(1-naphthalenyl))methanone inhibits the reaction [ADORA2A protein promotes the reaction [Potassium Chloride results in increased glutamate secretion, neurotransmission]], in Corpus Striatum, Synaptosomes (PMID 26526685)
- (3R)-((2,3-dihydro-5-methyl-3-((4-morpholinyl)methyl)pyrrolo-(1,2,3-de)-1,4-benzoxazin-6-yl)(1-naphthalenyl))methanone inhibits the reaction [Potassium Chloride results in increased glutamate secretion, neurotransmission], in Corpus Striatum, Synaptosomes (PMID 26526685)
- ZM 241385 inhibits the reaction [(3R)-((2,3-dihydro-5-methyl-3-((4-morpholinyl)methyl)pyrrolo-(1,2,3-de)-1,4-benzoxazin-6-yl)(1-naphthalenyl))methanone inhibits the reaction [Potassium Chloride results in increased glutamate secretion, neurotransmission]], in Corpus Striatum, Synaptosomes (PMID 26526685)
- (3R)-((2,3-dihydro-5-methyl-3-((4-morpholinyl)methyl)pyrrolo-(1,2,3-de)-1,4-benzoxazin-6-yl)(1-naphthalenyl))methanone inhibits the reaction [Rhodopsin results in increased inorganic cation import across plasma membrane], in Dorsal Raphe Nucleus, Serotonergic Neurons (PMID 27114535)
- (3R)-((2,3-dihydro-5-methyl-3-((4-morpholinyl)methyl)pyrrolo-(1,2,3-de)-1,4-benzoxazin-6-yl)(1-naphthalenyl))methanone inhibits the reaction [Rhodopsin results in increased inorganic cation import across plasma membrane], in Dorsal Raphe Nucleus, GABAergic Neurons (PMID 27114535)
- (3R)-((2,3-dihydro-5-methyl-3-((4-morpholinyl)methyl)pyrrolo-(1,2,3-de)-1,4-benzoxazin-6-yl)(1-naphthalenyl))methanone analog results in decreased locomotion involved in locomotory behavior (PMID 31311288)
- (3R)-((2,3-dihydro-5-methyl-3-((4-morpholinyl)methyl)pyrrolo-(1,2,3-de)-1,4-benzoxazin-6-yl)(1-naphthalenyl))methanone results in decreased locomotion involved in locomotory behavior (PMID 31618664)
- (3R)-((2,3-dihydro-5-methyl-3-((4-morpholinyl)methyl)pyrrolo-(1,2,3-de)-1,4-benzoxazin-6-yl)(1-naphthalenyl))methanone results in decreased memory, in Central Amygdaloid Nucleus (PMID 26368844)
- Bicuculline inhibits the reaction [(3R)-((2,3-dihydro-5-methyl-3-((4-morpholinyl)methyl)pyrrolo-(1,2,3-de)-1,4-benzoxazin-6-yl)(1-naphthalenyl))methanone results in decreased memory], in Central Amygdaloid Nucleus (PMID 26368844)
- Bicuculline inhibits the reaction [Muscimol promotes the reaction [(3R)-((2,3-dihydro-5-methyl-3-((4-morpholinyl)methyl)pyrrolo-(1,2,3-de)-1,4-benzoxazin-6-yl)(1-naphthalenyl))methanone results in decreased memory]], in Central Amygdaloid Nucleus (PMID 26368844)
- Muscimol promotes the reaction [(3R)-((2,3-dihydro-5-methyl-3-((4-morpholinyl)methyl)pyrrolo-(1,2,3-de)-1,4-benzoxazin-6-yl)(1-naphthalenyl))methanone results in decreased memory], in Central Amygdaloid Nucleus (PMID 26368844)
- (3R)-((2,3-dihydro-5-methyl-3-((4-morpholinyl)methyl)pyrrolo-(1,2,3-de)-1,4-benzoxazin-6-yl)(1-naphthalenyl))methanone affects the reaction [Carbon Monoxide results in increased microglial cell activation], in CA3 Region, Hippocampal (PMID 31732924)
- (3R)-((2,3-dihydro-5-methyl-3-((4-morpholinyl)methyl)pyrrolo-(1,2,3-de)-1,4-benzoxazin-6-yl)(1-naphthalenyl))methanone results in decreased multicellular organismal response to stress, in Nucleus Accumbens (PMID 26289146)
- [(3R)-((2,3-dihydro-5-methyl-3-((4-morpholinyl)methyl)pyrrolo-(1,2,3-de)-1,4-benzoxazin-6-yl)(1-naphthalenyl))methanone results in decreased multicellular organismal response to stress] which results in increased phosphorylation of and results in increased activity of CREB1 protein, in Nucleus Accumbens (PMID 26289146)
- [(3R)-((2,3-dihydro-5-methyl-3-((4-morpholinyl)methyl)pyrrolo-(1,2,3-de)-1,4-benzoxazin-6-yl)(1-naphthalenyl))methanone results in decreased multicellular organismal response to stress] which results in increased positive regulation of long-term synaptic potentiation, in Nucleus Accumbens (PMID 26289146)
- AM 251 inhibits the reaction [(3R)-((2,3-dihydro-5-methyl-3-((4-morpholinyl)methyl)pyrrolo-(1,2,3-de)-1,4-benzoxazin-6-yl)(1-naphthalenyl))methanone results in decreased multicellular organismal response to stress], in Nucleus Accumbens (PMID 26289146)
- AM 251 inhibits the reaction [[(3R)-((2,3-dihydro-5-methyl-3-((4-morpholinyl)methyl)pyrrolo-(1,2,3-de)-1,4-benzoxazin-6-yl)(1-naphthalenyl))methanone results in decreased multicellular organismal response to stress] which results in increased positive regulation of long-term synaptic potentiation], in Nucleus Accumbens (PMID 26289146)
- [(3R)-((2,3-dihydro-5-methyl-3-((4-morpholinyl)methyl)pyrrolo-(1,2,3-de)-1,4-benzoxazin-6-yl)(1-naphthalenyl))methanone results in decreased response to psychosocial stress] which results in increased negative regulation of behavioral fear response (PMID 27317195)
- (3R)-((2,3-dihydro-5-methyl-3-((4-morpholinyl)methyl)pyrrolo-(1,2,3-de)-1,4-benzoxazin-6-yl)(1-naphthalenyl))methanone results in increased negative regulation of mitotic cell cycle, in Kidney, Cell Line, Tumor, Spheroids, Cellular (PMID 29792186)
- (3R)-((2,3-dihydro-5-methyl-3-((4-morpholinyl)methyl)pyrrolo-(1,2,3-de)-1,4-benzoxazin-6-yl)(1-naphthalenyl))methanone inhibits the reaction [Carbon Monoxide results in increased neuron apoptotic process], in CA1 Region, Hippocampal, Neurons (PMID 31732924)
- (3R)-((2,3-dihydro-5-methyl-3-((4-morpholinyl)methyl)pyrrolo-(1,2,3-de)-1,4-benzoxazin-6-yl)(1-naphthalenyl))methanone affects oocyte development, in Ovary (PMID 32833042)
- [(3R)-((2,3-dihydro-5-methyl-3-((4-morpholinyl)methyl)pyrrolo-(1,2,3-de)-1,4-benzoxazin-6-yl)(1-naphthalenyl))methanone co-treated with Rimonabant] affects oocyte development, in Ovary (PMID 32833042)
- (3R)-((2,3-dihydro-5-methyl-3-((4-morpholinyl)methyl)pyrrolo-(1,2,3-de)-1,4-benzoxazin-6-yl)(1-naphthalenyl))methanone results in increased positive regulation of glutamate secretion, in Cerebral Cortex, Astrocytes, Cells, Cultured (PMID 30151725)
- Kynurenic Acid inhibits the reaction [(3R)-((2,3-dihydro-5-methyl-3-((4-morpholinyl)methyl)pyrrolo-(1,2,3-de)-1,4-benzoxazin-6-yl)(1-naphthalenyl))methanone results in increased positive regulation of glutamate secretion], in Cerebral Cortex, Astrocytes, Cells, Cultured (PMID 30151725)
- (3R)-((2,3-dihydro-5-methyl-3-((4-morpholinyl)methyl)pyrrolo-(1,2,3-de)-1,4-benzoxazin-6-yl)(1-naphthalenyl))methanone promotes the reaction [Cocaine results in increased positive regulation of histone H3-K27 acetylation], in Prefrontal Cortex (PMID 32312805)
- (3R)-((2,3-dihydro-5-methyl-3-((4-morpholinyl)methyl)pyrrolo-(1,2,3-de)-1,4-benzoxazin-6-yl)(1-naphthalenyl))methanone inhibits the reaction [Rhodopsin results in increased positive regulation of inhibitory postsynaptic potential], in Dorsal Raphe Nucleus, Serotonergic Neurons (PMID 27114535)
- 1-(2,3-dichlorobenzoyl)-5-methoxy-2-methyl-(2-(mopholin-4-yl)ethyl)-1H-indole inhibits the reaction [(3R)-((2,3-dihydro-5-methyl-3-((4-morpholinyl)methyl)pyrrolo-(1,2,3-de)-1,4-benzoxazin-6-yl)(1-naphthalenyl))methanone results in increased positive regulation of phospholipase C-activating G protein-coupled receptor signaling pathway], in HEK293 Cells (PMID 27927913)
- 3-(1,1-dimethyl-heptyl)-1-hydroxy-9-methoxy-benzo(c)chromen-6-one inhibits the reaction [(3R)-((2,3-dihydro-5-methyl-3-((4-morpholinyl)methyl)pyrrolo-(1,2,3-de)-1,4-benzoxazin-6-yl)(1-naphthalenyl))methanone results in increased positive regulation of phospholipase C-activating G protein-coupled receptor signaling pathway], in HEK293 Cells (PMID 27927913)
- (3R)-((2,3-dihydro-5-methyl-3-((4-morpholinyl)methyl)pyrrolo-(1,2,3-de)-1,4-benzoxazin-6-yl)(1-naphthalenyl))methanone results in increased positive regulation of phospholipase C-activating G protein-coupled receptor signaling pathway, in HEK293 Cells (PMID 27927913)
- (3R)-((2,3-dihydro-5-methyl-3-((4-morpholinyl)methyl)pyrrolo-(1,2,3-de)-1,4-benzoxazin-6-yl)(1-naphthalenyl))methanone results in increased positive regulation of transmission of nerve impulse, in Ventral Tegmental Area, Dopaminergic Neurons (PMID 26388146)
- [(3R)-((2,3-dihydro-5-methyl-3-((4-morpholinyl)methyl)pyrrolo-(1,2,3-de)-1,4-benzoxazin-6-yl)(1-naphthalenyl))methanone results in increased positive regulation of transmission of nerve impulse] which results in increased abundance of Dopamine, in Nucleus Accumbens (PMID 26388146)
- Dronabinol inhibits the reaction [(3R)-((2,3-dihydro-5-methyl-3-((4-morpholinyl)methyl)pyrrolo-(1,2,3-de)-1,4-benzoxazin-6-yl)(1-naphthalenyl))methanone results in increased positive regulation of transmission of nerve impulse], in Ventral Tegmental Area, Dopaminergic Neurons (PMID 26388146)
- [Dronabinol inhibits the reaction [(3R)-((2,3-dihydro-5-methyl-3-((4-morpholinyl)methyl)pyrrolo-(1,2,3-de)-1,4-benzoxazin-6-yl)(1-naphthalenyl))methanone results in increased positive regulation of transmission of nerve impulse]] which results in increased abundance of Dopamine, in Nucleus Accumbens (PMID 26388146)
- (3R)-((2,3-dihydro-5-methyl-3-((4-morpholinyl)methyl)pyrrolo-(1,2,3-de)-1,4-benzoxazin-6-yl)(1-naphthalenyl))methanone results in decreased regulation of behavior (PMID 29787777)
- (3R)-((2,3-dihydro-5-methyl-3-((4-morpholinyl)methyl)pyrrolo-(1,2,3-de)-1,4-benzoxazin-6-yl)(1-naphthalenyl))methanone affects regulation of membrane hyperpolarization, in Prefrontal Cortex, Pyramidal Cells (PMID 31653479)
- AM 251 affects the reaction [(3R)-((2,3-dihydro-5-methyl-3-((4-morpholinyl)methyl)pyrrolo-(1,2,3-de)-1,4-benzoxazin-6-yl)(1-naphthalenyl))methanone affects regulation of membrane hyperpolarization], in Prefrontal Cortex, Pyramidal Cells (PMID 31653479)
- Bumetanide affects the reaction [(3R)-((2,3-dihydro-5-methyl-3-((4-morpholinyl)methyl)pyrrolo-(1,2,3-de)-1,4-benzoxazin-6-yl)(1-naphthalenyl))methanone affects regulation of membrane hyperpolarization], in Prefrontal Cortex, Pyramidal Cells (PMID 31653479)
- (3R)-((2,3-dihydro-5-methyl-3-((4-morpholinyl)methyl)pyrrolo-(1,2,3-de)-1,4-benzoxazin-6-yl)(1-naphthalenyl))methanone results in decreased response to psychosocial stress, in Body Regions (PMID 27317195)
- [(3R)-((2,3-dihydro-5-methyl-3-((4-morpholinyl)methyl)pyrrolo-(1,2,3-de)-1,4-benzoxazin-6-yl)(1-naphthalenyl))methanone results in decreased response to psychosocial stress] which results in decreased expression of CNR1 protein, in Amygdala (PMID 27317195)
- [(3R)-((2,3-dihydro-5-methyl-3-((4-morpholinyl)methyl)pyrrolo-(1,2,3-de)-1,4-benzoxazin-6-yl)(1-naphthalenyl))methanone results in decreased response to psychosocial stress] which results in decreased expression of NR3C1 protein, in Prefrontal Cortex (PMID 27317195)
- [(3R)-((2,3-dihydro-5-methyl-3-((4-morpholinyl)methyl)pyrrolo-(1,2,3-de)-1,4-benzoxazin-6-yl)(1-naphthalenyl))methanone results in decreased response to psychosocial stress] which results in increased expression of CNR1 protein, in CA1 Region, Hippocampal (PMID 27317195)
- [(3R)-((2,3-dihydro-5-methyl-3-((4-morpholinyl)methyl)pyrrolo-(1,2,3-de)-1,4-benzoxazin-6-yl)(1-naphthalenyl))methanone results in decreased response to psychosocial stress] which results in increased short-term memory (PMID 27317195)
- [(3R)-((2,3-dihydro-5-methyl-3-((4-morpholinyl)methyl)pyrrolo-(1,2,3-de)-1,4-benzoxazin-6-yl)(1-naphthalenyl))methanone results in decreased response to psychosocial stress] which results in increased social behavior (PMID 27317195)
- (3R)-((2,3-dihydro-5-methyl-3-((4-morpholinyl)methyl)pyrrolo-(1,2,3-de)-1,4-benzoxazin-6-yl)(1-naphthalenyl))methanone inhibits the reaction [Carbon Monoxide affects swimming behavior] (PMID 31732924)
- 2-(4-(2-carboxyethyl)phenethylamino)-5'-N-ethylcarboxamidoadenosine inhibits the reaction [(3R)-((2,3-dihydro-5-methyl-3-((4-morpholinyl)methyl)pyrrolo-(1,2,3-de)-1,4-benzoxazin-6-yl)(1-naphthalenyl))methanone results in decreased synaptic signaling], in Brain (PMID 26526685)
- 2-(4-(2-carboxyethyl)phenethylamino)-5'-N-ethylcarboxamidoadenosine promotes the reaction [ADORA2A protein inhibits the reaction [(3R)-((2,3-dihydro-5-methyl-3-((4-morpholinyl)methyl)pyrrolo-(1,2,3-de)-1,4-benzoxazin-6-yl)(1-naphthalenyl))methanone results in decreased synaptic signaling]], in Brain (PMID 26526685)
- (3R)-((2,3-dihydro-5-methyl-3-((4-morpholinyl)methyl)pyrrolo-(1,2,3-de)-1,4-benzoxazin-6-yl)(1-naphthalenyl))methanone results in decreased synaptic signaling, in Brain (PMID 26526685)
- ADORA2A protein inhibits the reaction [(3R)-((2,3-dihydro-5-methyl-3-((4-morpholinyl)methyl)pyrrolo-(1,2,3-de)-1,4-benzoxazin-6-yl)(1-naphthalenyl))methanone results in decreased synaptic signaling], in Brain (PMID 26526685)
- istradefylline inhibits the reaction [(3R)-((2,3-dihydro-5-methyl-3-((4-morpholinyl)methyl)pyrrolo-(1,2,3-de)-1,4-benzoxazin-6-yl)(1-naphthalenyl))methanone results in decreased synaptic signaling], in Brain (PMID 26526685)
- SCH 442416 inhibits the reaction [(3R)-((2,3-dihydro-5-methyl-3-((4-morpholinyl)methyl)pyrrolo-(1,2,3-de)-1,4-benzoxazin-6-yl)(1-naphthalenyl))methanone results in decreased synaptic signaling], in Brain (PMID 26526685)
- ZM 241385 inhibits the reaction [(3R)-((2,3-dihydro-5-methyl-3-((4-morpholinyl)methyl)pyrrolo-(1,2,3-de)-1,4-benzoxazin-6-yl)(1-naphthalenyl))methanone results in decreased synaptic signaling], in Brain (PMID 26526685)
- 1H-(1,2,4)oxadiazolo(4,3-a)quinoxalin-1-one inhibits the reaction [(3R)-((2,3-dihydro-5-methyl-3-((4-morpholinyl)methyl)pyrrolo-(1,2,3-de)-1,4-benzoxazin-6-yl)(1-naphthalenyl))methanone analog inhibits the reaction [Norepinephrine results in increased vasoconstriction]], in Retina, Capillaries (PMID 29059679)
- 3-((3-cholamidopropyl)dimethylammonium)-1-propanesulfonate inhibits the reaction [(3R)-((2,3-dihydro-5-methyl-3-((4-morpholinyl)methyl)pyrrolo-(1,2,3-de)-1,4-benzoxazin-6-yl)(1-naphthalenyl))methanone analog inhibits the reaction [Norepinephrine results in increased vasoconstriction]], in Retina, Capillaries (PMID 29059679)
- (3R)-((2,3-dihydro-5-methyl-3-((4-morpholinyl)methyl)pyrrolo-(1,2,3-de)-1,4-benzoxazin-6-yl)(1-naphthalenyl))methanone analog inhibits the reaction [Norepinephrine results in increased vasoconstriction], in Retina, Capillaries (PMID 29059679)
- AM 251 inhibits the reaction [(3R)-((2,3-dihydro-5-methyl-3-((4-morpholinyl)methyl)pyrrolo-(1,2,3-de)-1,4-benzoxazin-6-yl)(1-naphthalenyl))methanone analog inhibits the reaction [Norepinephrine results in increased vasoconstriction]], in Retina, Capillaries (PMID 29059679)
- NG-Nitroarginine Methyl Ester inhibits the reaction [(3R)-((2,3-dihydro-5-methyl-3-((4-morpholinyl)methyl)pyrrolo-(1,2,3-de)-1,4-benzoxazin-6-yl)(1-naphthalenyl))methanone analog inhibits the reaction [Norepinephrine results in increased vasoconstriction]], in Retina, Capillaries (PMID 29059679)
- Rimonabant inhibits the reaction [(3R)-((2,3-dihydro-5-methyl-3-((4-morpholinyl)methyl)pyrrolo-(1,2,3-de)-1,4-benzoxazin-6-yl)(1-naphthalenyl))methanone analog inhibits the reaction [Norepinephrine results in increased vasoconstriction]], in Retina, Capillaries (PMID 29059679)
- (3R)-((2,3-dihydro-5-methyl-3-((4-morpholinyl)methyl)pyrrolo-(1,2,3-de)-1,4-benzoxazin-6-yl)(1-naphthalenyl))methanone affects vocalization behavior (PMID 31653479)
- AM 251 inhibits the reaction [(3R)-((2,3-dihydro-5-methyl-3-((4-morpholinyl)methyl)pyrrolo-(1,2,3-de)-1,4-benzoxazin-6-yl)(1-naphthalenyl))methanone affects vocalization behavior] (PMID 31653479)
